RHEA:11508: peptide-aspartate beta-dioxygenase

Enzyme classification: EC 1.14.11.16, peptide-aspartate beta-dioxygenase
Equation: L-aspartyl-[protein] + 2-oxoglutarate + O2 = 3-hydroxy-L-aspartyl-[protein] + succinate + CO2
Participants:
- L-aspartyl-[protein]: GENERIC:9867; reactive part L-aspartate residue (CHEBI:29961)
- 2-oxoglutarate [2-oxoglutarate(2−)]: CHEBI:16810; formula C5H4O5, charge -2; SMILES O=C([O-])CCC(=O)C(=O)[O-]
- O2 [dioxygen]: CHEBI:15379; formula O2, charge 0; SMILES O=O
- 3-hydroxy-L-aspartyl-[protein]: GENERIC:14951; reactive part 3-hydroxy-L-aspartate residue (CHEBI:17427)
- succinate [succinate(2−)]: CHEBI:30031; formula C4H4O4, charge -2; SMILES O=C([O-])CCC(=O)[O-]
- CO2 [carbon dioxide]: CHEBI:16526; formula CO2, charge 0; SMILES O=C=O
Reaction SMILES (left to right): *N[C@@H](CC(=O)[O-])C(*)=O.O=C([O-])CCC(=O)C(=O)[O-].O=O>>*N[C@H](C(*)=O)C(O)C(=O)[O-].O=C([O-])CCC(=O)[O-].O=C=O
Status: approved, chemically balanced.
Gene Ontology function: GO:0062101 peptidyl-aspartic acid 3-dioxygenase activity
Cross-references: MetaCyc PEPTIDE-ASPARTATE-BETA-DIOXYGENASE-RXN; KEGG R04073
General form of 1 reaction(s):
- L-aspartyl-[protein] + 2-oxoglutarate + O2 = (3S)-3-hydroxy-L-aspartyl-[protein] + succinate + CO2 (RHEA:54276)

Enzymes curated in Swiss-Prot (3 proteins, 3 organisms):
- Bos taurus (Bovine): ASPH, Aspartyl/asparaginyl beta-hydroxylase (Q28056; experimental; PMID:1378441, PMID:1856229)
- Homo sapiens (Human): ASPH, Aspartyl/asparaginyl beta-hydroxylase (Q12797; experimental; PMID:11773073)
- Mus musculus (Mouse): Asph, Aspartyl/asparaginyl beta-hydroxylase (Q8BSY0; experimental; PMID:11773073)

Literature: PMID:1856229, PMID:1378441, PMID:2187868, PMID:11773073
